Compound: Fortimicin KK1
KEGG compound C17974

Properties:
- Formula: C14H30N4O7
- Exact mass: 366.2114
- Mol weight: 366.41

Cross-references:
- PubChem: 96024194
